Pathway: quercetin degradation
Organism: Synechocystis sp. (strain ATCC 27184 / PCC 6803 / Kazusa)

Class: Flavonoid metabolism

Member: Putative quercetin 2,3-dioxygenase sll1773, gene sll1773, UniProt P73623, EC 1.13.11.24
  quercetin + O2 = 2-(3,4-dihydroxybenzoyloxy)-4,6-dihydroxybenzoate + CO [RHEA:15381]
  Cofactors: a divalent metal cation
